AMPK/ERK/TSC2/mTOR signaling in PCV2-induced autophagy in PK-15 cells
Porcine Circovirus Type 2 Induces Autophagy via the AMPK/ERK/TSC2/mTOR Signaling Pathway in PK-15 Cells. Binglin Zhu, et al. J Virol. 2012 Nov;86(22):12003-12012. PMC3486458, F7

Hypothetical model of AMPK/ERK/TSC2/mTOR signaling in PCV2-induced autophagy in PK-15 cells. PCV2 infection activated AMPK and then activated ERK1/2 and TSC2 and suppressed mTOR signaling, thereby inducing autophagy in PK-15 cells.

Text mining of the figure suggests these Homo sapiens genes: RAF1, TSC2, MTOR
